MNXR184393: reaction in the MetaNetX namespace

Reaction: (S)-methylmalonyl-CoA (MNXM1107904) + Long-Chain-Acyl-ACPs (MNXM730373) + 2 NADPH (MNXM738702) = CO2 (MNXM13) + 2 NADP(+) (MNXM5) + CoA (MNXM727276) + mycocerosyl-MAS (MNXM744235) + H2O (WATER)
Not balanced or not checked.
Compounds:
- (S)-methylmalonyl-CoA (MNXM1107904; chebi:57327), C25H35N7O19P3S, charge -5, SMILES C[C@@H](C(=O)[O-])C(=O)SCCNC(=O)CCNC(=O)[C@H](O)C(C)(C)COP(=O)([O-])OP(=O)([O-])OC[C@H]1O[C@@H](N2C=NC3=C2N=CN=C3N)[C@H](O)[C@@H]1OP(=O)([O-])[O-]
- Long-Chain-Acyl-ACPs (MNXM730373; seedM:cpd27419), C27H49N3O9PS*3, charge 0, SMILES [*]CCCCCCCCCCCCC(=O)SCCNC(=O)CCNC(=O)[C@H](O)C(C)(C)COP(=O)([O-])OC[C@H]([NH2+][*])C([*])=O
- NADPH (MNXM738702; chebi:57783), C21H26N7O17P3, charge -4, SMILES NC(=O)C1=CN([C@@H]2O[C@H](COP(=O)([O-])OP(=O)([O-])OC[C@H]3O[C@@H](N4C=NC5=C4N=CN=C5N)[C@H](OP(=O)([O-])[O-])[C@@H]3O)[C@@H](O)[C@H]2O)C=CC1
- CO2 (MNXM13; chebi:16526), CO2, charge 0, SMILES O=C=O
- NADP(+) (MNXM5; chebi:58349), C21H25N7O17P3, charge -3, SMILES NC(=O)C1=CC=C[N+]([C@@H]2O[C@H](COP(=O)([O-])OP(=O)([O-])OC[C@H]3O[C@@H](N4C=NC5=C4N=CN=C5N)[C@H](OP(=O)([O-])[O-])[C@@H]3O)[C@@H](O)[C@H]2O)=C1
- CoA (MNXM727276; chebi:57287), C21H32N7O16P3S, charge -4, SMILES CC(C)(COP(=O)([O-])OP(=O)([O-])OC[C@H]1O[C@@H](N2C=NC3=C2N=CN=C3N)[C@H](O)[C@@H]1OP(=O)([O-])[O-])[C@@H](O)C(=O)NCCC(=O)NCCS
- mycocerosyl-MAS (MNXM744235; seedM:cpd36435), C38H70N3O9PS*4, charge 0, SMILES [*]CCCCCCCCCCCCC[C@@H]([*])C[C@@H](C)C[C@@H](C)C[C@@H](C)C(=O)SCCNC(=O)CCNC(=O)[C@H](O)C(C)(C)COP(=O)([O-])OC[C@H]([NH2+][*])C([*])=O
- H2O (WATER; mnx:WATER), H2O, charge 0, SMILES [H]O[H]

The same reaction in each source database:
- ModelSEED rxn42060: 2 NADPH + 3 H+ + D-methylmalonyl-CoA + Long-Chain-Acyl-ACPs = H2O + 2 NADP + CoA + CO2 + mycocerosyl-MAS
